IL-6/JAK/STAT3 signaling pathway activation in mouse liver macrophages
Osimertinib exacerbates immune checkpoint inhibitor-related severe adverse events by activating the IL-6/JAK/STAT3 pathway in macrophages. Yuan Li, et al. Cancer Biol Med. 2024 Dec 15;21(12). PMC11745090, F7

Schematic diagram of the IL-6/JAK/STAT3 signaling pathway activation in mouse liver macrophages. IRs, inhibitory receptors (IRs); ICIs, immune checkpoint inhibitors; IL-6, interleukin-6; ALT, alanine transaminase (ALT). In mice with immune-related adverse events (irAEs), EGFR is expressed on the surface of liver macrophages, which also harbor immunosuppressive receptors. When osimertinib is administered in combination with immune checkpoint inhibitors (ICIs), phosphorylation of EGFR (wild-type) on the surface of liver macrophages is inhibited and the IL-6/JAK/STAT3 signaling pathway is activated, leading to an increase in the release of cytokines into the serum, resembling a “cytokine storm.” Notably, the addition of ruxolitinib, a small molecule inhibitor of JAK1/JAK2, to block the IL-6/JAK/STAT3 signaling pathway resulted in a significant decrease in the levels of these cytokines in the serum

Automatic matches of the figure's words to Homo sapiens gene names (unchecked): JAK2, JAK1, EGFR, STAT3
